Cobalt-precorrin 8 (cpd08375) in ModelSEED biochemistry

formula C45H53CoN4O14, charge -5, mass 932.0; SMILES CC1=C(CCC(=O)[O-])C2=N[C@@]1(C)CC1=C(CCC(=O)[O-])[C@](C)(CC(=O)[O-])C(=[NH+]1)/C(C)=C1/[C@@H](CCC(=O)[O-])[C@](C)(CC(=O)[O-])[C@](C)([C@@H]3N=C(C2C)[C@](C)(CCC(=O)[O-])[C@H]3CC(=O)[O-])[N]1[Co+]; InChIKey CVKCOMQXFGVPMY-WTEINHRPSA-G

Synonyms: Cobalt-precorrin-8

KEGG C11545; BiGG copre8

Formed in:
- 2 S-Adenosyl-L-methionine + Cobalt-precorrin 6B <=> CO2 + 2 S-Adenosyl-homocysteine + H+ + Cobalt-precorrin 8 (rxn04051, EC 2.1.1.132)
- S-Adenosyl-L-methionine + Cobalt-precorrin 7 => CO2 + S-Adenosyl-homocysteine + Cobalt-precorrin 8 (rxn07589, EC 2.1.1.196)
- S-Adenosyl-L-methionine + Cobalt-precorrin 7 <=> S-Adenosyl-homocysteine + Cobalt-precorrin 8 (rxn39860, EC 2.1.1.289)
Consumed in:
- H+ + Cobalt-precorrin 8 <=> Cobyrinate (rxn04052, EC 5.4.1.2, 5.4.99.60)